Organism: Schizosaccharomyces pombe
Source: Gene Ontology annotations (PomBase) (part 1 of 2)

Targets (352):
- gls2 (SPAC1002.03c), glucan 1,3-alpha-glucosidase Gls2: target of metal-dependent deubiquitinase activity, high-throughput mutant phenotype, PMID 26412298
- rps1502 (SPAC1071.07c), 40S ribosomal protein uS19: target of metal-dependent deubiquitinase activity, high-throughput mutant phenotype, PMID 26412298
- stp1 (SPAC1071.12c), protein tyrosine phosphatase Stp1: target of metal-dependent deubiquitinase activity, high-throughput mutant phenotype, PMID 26412298
- cts1 (SPAC10F6.03c), CTP synthase Cts1: target of metal-dependent deubiquitinase activity, high-throughput mutant phenotype, PMID 26412298
- vip1 (SPAC10F6.06), RNA-binding protein Vip1: target of metal-dependent deubiquitinase activity, high-throughput mutant phenotype, PMID 26412298
- caa1 (SPAC10F6.13c), aspartate aminotransferase: target of metal-dependent deubiquitinase activity, high-throughput mutant phenotype, PMID 26412298
- vma4 (SPAC11E3.07), V-type ATPase V1 subunit E: target of metal-dependent deubiquitinase activity, high-throughput mutant phenotype, PMID 26412298
- pub1 (SPAC11G7.02), HECT-type ubiquitin-protein ligase E3 Pub1: target of metal-dependent deubiquitinase activity, high-throughput mutant phenotype, PMID 26412298
- rpl3002 (SPAC1250.05), 60S ribosomal protein eL30: target of metal-dependent deubiquitinase activity, high-throughput mutant phenotype, PMID 26412298
- miy1 (SPAC12G12.11c), cysteine-type deubiquitinase Miy1: target of metal-dependent deubiquitinase activity, high-throughput mutant phenotype, PMID 26412298
- rps101 (SPAC13G6.02c), 40S ribosomal protein eS1: target of metal-dependent deubiquitinase activity, high-throughput mutant phenotype, PMID 26412298
- cct5 (SPAC1420.02c), chaperonin-containing T-complex epsilon subunit Cct5: target of metal-dependent deubiquitinase activity, high-throughput mutant phenotype, PMID 26412298
- SPOM_SPAC14C4.04 (SPAC14C4.04), uncharacterized protein: target of metal-dependent deubiquitinase activity, high-throughput mutant phenotype, PMID 26412298
- atp1 (SPAC14C4.14), F1F0 ATP synthase subunit alpha: target of metal-dependent deubiquitinase activity, high-throughput mutant phenotype, PMID 26412298
- pmm1 (SPAC1556.07), phosphomannomutase Pmm1: target of metal-dependent deubiquitinase activity, high-throughput mutant phenotype, PMID 26412298
- bud6 (SPAC15A10.16), actin-interacting protein 3: target of metal-dependent deubiquitinase activity, high-throughput mutant phenotype, PMID 26412298
- mta1 (SPAC16C9.02c), S-methyl-5-thioadenosine phosphorylase: target of metal-dependent deubiquitinase activity, high-throughput mutant phenotype, PMID 26412298
- aro7 (SPAC16E8.04c), chorismate mutase: target of metal-dependent deubiquitinase activity, high-throughput mutant phenotype, PMID 26412298
- vph1 (SPAC16E8.07c), V-type ATPase V0 subunit a: target of metal-dependent deubiquitinase activity, high-throughput mutant phenotype, PMID 26412298
- SPOM_SPAC16E8.13 (SPAC16E8.13), ubiquitin-protein ligase E3: target of metal-dependent deubiquitinase activity, high-throughput mutant phenotype, PMID 26412298
- met14 (SPAC1782.11), adenylyl-sulfate kinase: target of metal-dependent deubiquitinase activity, high-throughput mutant phenotype, PMID 26412298
- ucp7 (SPAC17A5.12), UBA/TPR/DNAJ domain protein Ucp7: target of metal-dependent deubiquitinase activity, high-throughput mutant phenotype, PMID 26412298
- fol2 (SPAC17A5.13), GTP cyclohydrolase: target of metal-dependent deubiquitinase activity, high-throughput mutant phenotype, PMID 26412298
- sec62 (SPAC17G6.09), translocation subcomplex subunit Sec62: target of metal-dependent deubiquitinase activity, high-throughput mutant phenotype, PMID 26412298
- uap56 (SPAC17G6.14c), TREX complex subunit, ATP-dependent RNA helicase Uap56: target of metal-dependent deubiquitinase activity, high-throughput mutant phenotype, PMID 26412298
- arc5 (SPAC17G8.04c), ARP2/3 actin-organizing complex subunit Arc5: target of metal-dependent deubiquitinase activity, high-throughput mutant phenotype, PMID 26412298
- imt3 (SPAC17G8.11c), mannosyltransferase Imt3: target of metal-dependent deubiquitinase activity, high-throughput mutant phenotype, PMID 26412298
- pro2 (SPAC17H9.13c), glutamate 5-kinase: target of metal-dependent deubiquitinase activity, high-throughput mutant phenotype, PMID 26412298
- tom22 (SPAC17H9.16), TOM complex subunit Tom22: target of metal-dependent deubiquitinase activity, high-throughput mutant phenotype, PMID 26412298
- rpl14 (SPAC1805.13), 60S ribosomal protein eL14: target of metal-dependent deubiquitinase activity, high-throughput mutant phenotype, PMID 26412298
- rps7 (SPAC18G6.14c), 40S ribosomal protein eS7: target of metal-dependent deubiquitinase activity, high-throughput mutant phenotype, PMID 26412298
- otu2 (SPAC1952.03), OUT family ubiquitin-specific cysteine protease Otu2: target of metal-dependent deubiquitinase activity, high-throughput mutant phenotype, PMID 26412298
- erg5 (SPAC19A8.04), C-22 sterol desaturase Erg5: target of metal-dependent deubiquitinase activity, high-throughput mutant phenotype, PMID 26412298
- sst4 (SPAC19A8.05c), ESCRT 0 complex subunit sst4: target of metal-dependent deubiquitinase activity, high-throughput mutant phenotype, PMID 26412298
- rfp1 (SPAC19A8.10), SUMO-targeted ubiquitin-protein ligase subunit Rfp1: target of metal-dependent deubiquitinase activity, high-throughput mutant phenotype, PMID 26412298
- bgs3 (SPAC19B12.03), cell wall 1,3-beta-glucan synthase catalytic subunit Bgs3: target of metal-dependent deubiquitinase activity, high-throughput mutant phenotype, PMID 26412298
- mce1 (SPAC19G12.05), citrate transporter: target of metal-dependent deubiquitinase activity, high-throughput mutant phenotype, PMID 26412298
- cpy1 (SPAC19G12.10c), vacuolar carboxypeptidase Y: target of metal-dependent deubiquitinase activity, high-throughput mutant phenotype, PMID 26412298
- tpp1 (SPAC19G12.15c), trehalose-6-phosphate phosphatase Tpp1: target of metal-dependent deubiquitinase activity, high-throughput mutant phenotype, PMID 26412298
- vht1 (SPAC1B3.16c), plasma membrane vitamin H transmembrane transporter Vht1: target of metal-dependent deubiquitinase activity, high-throughput mutant phenotype, PMID 26412298
- cct2 (SPAC1D4.04), chaperonin-containing T-complex beta subunit Cct2: target of metal-dependent deubiquitinase activity, high-throughput mutant phenotype, PMID 26412298
- any2 (SPAC1F12.05), arrestin-related substrate adaptor Any2: target of metal-dependent deubiquitinase activity, high-throughput mutant phenotype, PMID 26412298
- pkd2 (SPAC1F7.03), plasma membrane TRP-like calcium ion channel Pkd2: target of metal-dependent deubiquitinase activity, high-throughput mutant phenotype, PMID 26412298
- fio1 (SPAC1F7.08), Fe transporter/Cu oxidase Fio1: target of metal-dependent deubiquitinase activity, high-throughput mutant phenotype, PMID 26412298
- dal2 (SPAC1F7.09c), allantoicase: target of metal-dependent deubiquitinase activity, high-throughput mutant phenotype, PMID 26412298
- cdc17 (SPAC20G8.01), ATP-dependent DNA replication ligase Cdc17: target of metal-dependent deubiquitinase activity, high-throughput mutant phenotype, PMID 26412298
- tfs1 (SPAC20H4.03c), transcription elongation factor Tfs1: target of metal-dependent deubiquitinase activity, high-throughput mutant phenotype, PMID 26412298
- yip5 (SPAC227.06), Rab GTPase-binding protein: target of metal-dependent deubiquitinase activity, high-throughput mutant phenotype, PMID 26412298
- reg1 (SPAC227.15), protein phosphatase regulatory subunit Reg1: target of metal-dependent deubiquitinase activity, high-throughput mutant phenotype, PMID 26412298
- lys3 (SPAC227.18), saccharopine dehydrogenase Lys3: target of metal-dependent deubiquitinase activity, high-throughput mutant phenotype, PMID 26412298
- ccs1 (SPAC22E12.04), superoxide dismutase Cu chaperone Ccs1: target of metal-dependent deubiquitinase activity, high-throughput mutant phenotype, PMID 26412298
- SPOM_SPAC22F8.05 (SPAC22F8.05), alpha,alpha-trehalose-phosphate synthase: target of metal-dependent deubiquitinase activity, high-throughput mutant phenotype, PMID 26412298
- pam1 (SPAC22F8.06), proteasome core particle subunit beta 6: target of metal-dependent deubiquitinase activity, high-throughput mutant phenotype, PMID 26412298
- sec24 (SPAC22F8.08), coincidence detector Sec24/Sfb2 subunit: target of metal-dependent deubiquitinase activity, high-throughput mutant phenotype, PMID 26412298
- ura1 (SPAC22G7.06c), bifunctional carbamoyl-phosphate synthase/aspartate carbamoyltransferase Ura1: target of metal-dependent deubiquitinase activity, high-throughput mutant phenotype, PMID 26412298
- gdi1 (SPAC22H10.12c), GDP dissociation inhibitor Gdi1: target of metal-dependent deubiquitinase activity, high-throughput mutant phenotype, PMID 26412298
- rps102 (SPAC22H12.04c), 40S ribosomal protein eS1: target of metal-dependent deubiquitinase activity, high-throughput mutant phenotype, PMID 26412298
- apt1 (SPAC23A1.03), adenine phosphoribosyltransferase: target of metal-dependent deubiquitinase activity, high-throughput mutant phenotype, PMID 26412298
- rpl3401 (SPAC23A1.08c), 60S ribosomal protein L34: target of metal-dependent deubiquitinase activity, high-throughput mutant phenotype, PMID 26412298
- rps23 (SPAC23C11.02c), 40S ribosomal protein uS12: target of metal-dependent deubiquitinase activity, high-throughput mutant phenotype, PMID 26412298
- rpb5 (SPAC23C4.15), DNA-directed RNA polymerase subunit Rpb5: target of metal-dependent deubiquitinase activity, high-throughput mutant phenotype, PMID 26412298
- pho842 (SPAC23D3.12), inorganic phosphate transporter: target of metal-dependent deubiquitinase activity, high-throughput mutant phenotype, PMID 26412298
- rpb2 (SPAC23G3.01), DNA-directed RNA polymerase II subunit Rpb2: target of metal-dependent deubiquitinase activity, high-throughput mutant phenotype, PMID 26412298
- htr12 (SPAC23G3.12c), serine protease: target of metal-dependent deubiquitinase activity, high-throughput mutant phenotype, PMID 26412298
- dnf2 (SPAC24B11.12c), phospholipid-transporting ATPase: target of metal-dependent deubiquitinase activity, high-throughput mutant phenotype, PMID 26412298
- hem3 (SPAC24B11.13), hydroxymethylbilane synthase: target of metal-dependent deubiquitinase activity, high-throughput mutant phenotype, PMID 26412298
- aco1 (SPAC24C9.06c), aconitate hydratase: target of metal-dependent deubiquitinase activity, high-throughput mutant phenotype, PMID 26412298
- cps1 (SPAC24C9.08), carboxypeptidase: target of metal-dependent deubiquitinase activity, high-throughput mutant phenotype, PMID 26412298
- hxk1 (SPAC24H6.04), hexokinase 1: target of metal-dependent deubiquitinase activity, high-throughput mutant phenotype, PMID 26412298
- fft3 (SPAC25A8.01c), protein Fft3: target of metal-dependent deubiquitinase activity, high-throughput mutant phenotype, PMID 26412298
- zip1 (SPAC25G10.03), DNA-binding transcription factor Zip1: target of metal-dependent deubiquitinase activity, high-throughput mutant phenotype, PMID 26412298
- chc1 (SPAC26A3.05), clathrin heavy chain Chc1: target of metal-dependent deubiquitinase activity, high-throughput mutant phenotype, PMID 26412298
- dsk2 (SPAC26A3.16), ubiquitin domain-containing protein Dsk2: target of metal-dependent deubiquitinase activity, high-throughput mutant phenotype, PMID 26412298
- pda1 (SPAC26F1.03), pyruvate dehydrogenase e1 component alpha subunit Pda1: target of metal-dependent deubiquitinase activity, high-throughput mutant phenotype, PMID 26412298
- SPOM_SPAC26H5.09C (SPAC26H5.09c), gfo/idh/mocA family oxidoreductase: target of metal-dependent deubiquitinase activity, high-throughput mutant phenotype, PMID 26412298
- tif51 (SPAC26H5.10c), translation elongation factor eIF5A: target of metal-dependent deubiquitinase activity, high-throughput mutant phenotype, PMID 26412298
- yih1 (SPAC27E2.02), protein Yih1: target of metal-dependent deubiquitinase activity, high-throughput mutant phenotype, PMID 26412298
- cdc8 (SPAC27F1.02c), tropomyosin: target of metal-dependent deubiquitinase activity, high-throughput mutant phenotype, PMID 26412298
- cbf5 (SPAC29A4.04c), pseudouridylate synthase Cbf5: target of metal-dependent deubiquitinase activity, high-throughput mutant phenotype, PMID 26412298
- snz1 (SPAC29B12.04), pyridoxal 5'-phosphate synthase (glutamine hydrolyzing): target of metal-dependent deubiquitinase activity, high-throughput mutant phenotype, PMID 26412298
- ubx2 (SPAC2C4.15c), UBX domain protein Ubx2: target of metal-dependent deubiquitinase activity, high-throughput mutant phenotype, PMID 26412298
- cao1 (SPAC2E1P3.04), Cu(2+) amine oxidase Cao1: target of metal-dependent deubiquitinase activity, high-throughput mutant phenotype, PMID 26412298
- ptc3 (SPAC2G11.07c), protein phosphatase PP2C catalytic subunit Ptc3: target of metal-dependent deubiquitinase activity, high-throughput mutant phenotype, PMID 26412298
- abc4 (SPAC30.04c), vacuolar phytochelatin and glutathione S-conjugate ABC family transmembrane transporter Abc4: target of metal-dependent deubiquitinase activity, high-throughput mutant phenotype, PMID 26412298
- rpl3802 (SPAC30D11.12), 60S ribosomal protein eL38: target of metal-dependent deubiquitinase activity, high-throughput mutant phenotype, PMID 26412298
- rod1 (SPAC31A2.12), arrestin/PY protein 1: target of metal-dependent deubiquitinase activity, high-throughput mutant phenotype, PMID 26412298
- tps1 (SPAC328.03), alpha,alpha-trehalose-phosphate synthase (UDP-forming): target of metal-dependent deubiquitinase activity, high-throughput mutant phenotype, PMID 26412298
- dpe1 (SPAC3A11.10c), dipeptidyl peptidase: target of metal-dependent deubiquitinase activity, high-throughput mutant phenotype, PMID 26412298
- tip1 (SPAC3C7.12), CLIP170 family protein Tip1: target of metal-dependent deubiquitinase activity, high-throughput mutant phenotype, PMID 26412298
- obr1 (SPAC3C7.14c), NAD(P)H dehydrogenase (quinone): target of metal-dependent deubiquitinase activity, high-throughput mutant phenotype, PMID 26412298
- gsa1 (SPAC3F10.04), glutathione synthetase large and small subunit Gsa1: target of metal-dependent deubiquitinase activity, high-throughput mutant phenotype, PMID 26412298
- abc2 (SPAC3F10.11c), ATP-binding cassette glutathione S-conjugate transporter Abc2: target of metal-dependent deubiquitinase activity, high-throughput mutant phenotype, PMID 26412298
- spa2 (SPAC3G9.05), GTPase-activating protein: target of metal-dependent deubiquitinase activity, high-throughput mutant phenotype, PMID 26412298
- tif211 (SPAC3G9.09c), translation initiation factor eIF2 subunit alpha: target of metal-dependent deubiquitinase activity, high-throughput mutant phenotype, PMID 26412298
- ste24 (SPAC3H1.05), zinc metalloprotease Ste24: target of metal-dependent deubiquitinase activity, high-throughput mutant phenotype, PMID 26412298
- csr102 (SPAC3H8.02), sec14 cytosolic factor family phosphatidylinositol transporter: target of metal-dependent deubiquitinase activity, high-throughput mutant phenotype, PMID 26412298
- aur1 (SPAC3H8.06), inositol phosphorylceramide synthase Aur1: target of metal-dependent deubiquitinase activity, high-throughput mutant phenotype, PMID 26412298
- SPOM_SPAC4A8.14 (SPAC4A8.14), ribose-phosphate pyrophosphokinase: target of metal-dependent deubiquitinase activity, high-throughput mutant phenotype, PMID 26412298
- cdc3 (SPAC4A8.15c), profilin: target of metal-dependent deubiquitinase activity, high-throughput mutant phenotype, PMID 26412298
- SPOM_SPAC4C5.03 (SPAC4C5.03), multispanning membrane protein, CTNS/PQ domain protein: target of metal-dependent deubiquitinase activity, high-throughput mutant phenotype, PMID 26412298
- pgc1 (SPAC4D7.02c), glycerophosphoryl diester phosphodiesterase: target of metal-dependent deubiquitinase activity, high-throughput mutant phenotype, PMID 26412298
- sum1 (SPAC4D7.05), translation initiation factor eIF3i: target of metal-dependent deubiquitinase activity, high-throughput mutant phenotype, PMID 26412298
- grx1 (SPAC4F10.20), glutaredoxin Grx1: target of metal-dependent deubiquitinase activity, high-throughput mutant phenotype, PMID 26412298
- gos1 (SPAC4G8.10), SNARE protein Gos1: target of metal-dependent deubiquitinase activity, high-throughput mutant phenotype, PMID 26412298
- rpc2 (SPAC4G9.08c), DNA-directed RNA polymerase III core subunit Rpc2: target of metal-dependent deubiquitinase activity, high-throughput mutant phenotype, PMID 26412298
- SPOM_SPAC4H3.01 (SPAC4H3.01), DNAJ domain-containing protein type Caj1/Djp1: target of metal-dependent deubiquitinase activity, high-throughput mutant phenotype, PMID 26412298
- SPOM_SPAC56E4.03 (SPAC56E4.03), aromatic aminotransferase: target of metal-dependent deubiquitinase activity, high-throughput mutant phenotype, PMID 26412298
- cut6 (SPAC56E4.04c), acetyl-CoA/biotin carboxylase: target of metal-dependent deubiquitinase activity, high-throughput mutant phenotype, PMID 26412298
- mud1 (SPAC56F8.08), UBA domain protein Mud1: target of metal-dependent deubiquitinase activity, high-throughput mutant phenotype, PMID 26412298
- ura3 (SPAC57A10.12c), dihydroorotate dehydrogenase: target of metal-dependent deubiquitinase activity, high-throughput mutant phenotype, PMID 26412298
- rnf13 (SPAC57A7.09), RING finger protein: target of metal-dependent deubiquitinase activity, high-throughput mutant phenotype, PMID 26412298
- ssz1 (SPAC57A7.12), heat shock protein Ssz1: target of metal-dependent deubiquitinase activity, high-throughput mutant phenotype, PMID 26412298
- rpn9 (SPAC607.05), 19S proteasome regulatory subunit Rpn9: target of metal-dependent deubiquitinase activity, high-throughput mutant phenotype, PMID 26412298
- gmh5 (SPAC637.06), alpha-1,2-galactosyltransferase: target of metal-dependent deubiquitinase activity, high-throughput mutant phenotype, PMID 26412298
- rpn10 (SPAC637.10c), proteasome regulatory particle base subunit RPN10: target of metal-dependent deubiquitinase activity, high-throughput mutant phenotype, PMID 26412298
- SPOM_SPAC644.13C (SPAC644.13c), Rab GTPase-binding protein: target of metal-dependent deubiquitinase activity, high-throughput mutant phenotype, PMID 26412298
- rpl13 (SPAC664.05), 60S ribosomal protein eL13: target of metal-dependent deubiquitinase activity, high-throughput mutant phenotype, PMID 26412298
- gst3 (SPAC688.04c), glutathione S-transferase Gst3: target of metal-dependent deubiquitinase activity, high-throughput mutant phenotype, PMID 26412298
- rps2502 (SPAC694.05c), 40S ribosomal protein eS25: target of metal-dependent deubiquitinase activity, high-throughput mutant phenotype, PMID 26412298
- pqr1 (SPAC6B12.07c), ubiquitin-protein ligase E3: target of metal-dependent deubiquitinase activity, high-throughput mutant phenotype, PMID 26412298
- cit1 (SPAC6C3.04), citrate synthase Cit1: target of metal-dependent deubiquitinase activity, high-throughput mutant phenotype, PMID 26412298
- fsv1 (SPAC6F12.03c), SNARE Stx8: target of metal-dependent deubiquitinase activity, high-throughput mutant phenotype, PMID 26412298
- rdi1 (SPAC6F12.06), Rho GDP dissociation inhibitor Rdi1: target of metal-dependent deubiquitinase activity, high-throughput mutant phenotype, PMID 26412298
- ade3 (SPAC6F12.10c), phosphoribosylformylglycinamidine synthase Ade3: target of metal-dependent deubiquitinase activity, high-throughput mutant phenotype, PMID 26412298
- fps1 (SPAC6F12.13c), geranyltranstransferase Fps1: target of metal-dependent deubiquitinase activity, high-throughput mutant phenotype, PMID 26412298
- SPOM_SPAC6F6.11C (SPAC6F6.11c), pyridoxine-pyridoxal-pyridoxamine kinase: target of metal-dependent deubiquitinase activity, high-throughput mutant phenotype, PMID 26412298
- tea3 (SPAC6G10.02c), cell end marker Tea3: target of metal-dependent deubiquitinase activity, high-throughput mutant phenotype, PMID 26412298
- rpl2401 (SPAC6G9.09c), 60S ribosomal protein eL24: target of metal-dependent deubiquitinase activity, high-throughput mutant phenotype, PMID 26412298
- syb1 (SPAC6G9.11), synaptobrevin family receptor: target of metal-dependent deubiquitinase activity, high-throughput mutant phenotype, PMID 26412298
- cfr1 (SPAC6G9.12), CHS5-like protein Cfr1: target of metal-dependent deubiquitinase activity, high-throughput mutant phenotype, PMID 26412298
- slf1 (SPAC821.03c), protein Slf1: target of metal-dependent deubiquitinase activity, high-throughput mutant phenotype, PMID 26412298
- ppk15 (SPAC823.03), serine/threonine protein kinase Ppk15: target of metal-dependent deubiquitinase activity, high-throughput mutant phenotype, PMID 26412298
- sul2 (SPAC869.05c), sulfate transporter: target of metal-dependent deubiquitinase activity, high-throughput mutant phenotype, PMID 26412298
- cgs1 (SPAC8C9.03), cAMP-dependent protein kinase regulatory subunit Cgs1: target of metal-dependent deubiquitinase activity, high-throughput mutant phenotype, PMID 26412298
- rad24 (SPAC8E11.02c), 14-3-3 protein Rad24: target of metal-dependent deubiquitinase activity, high-throughput mutant phenotype, PMID 26412298
- SPOM_SPAC8E11.04C (SPAC8E11.04c), palmitoyl-(protein) hydrolase: target of metal-dependent deubiquitinase activity, high-throughput mutant phenotype, PMID 26412298
- SPOM_SPAC8E11.05C (SPAC8E11.05c), uncharacterized protein: target of metal-dependent deubiquitinase activity, high-throughput mutant phenotype, PMID 26412298
- pvg1 (SPAC8F11.10c), Golgi pyruvyl transferase Pvg1: target of metal-dependent deubiquitinase activity, high-throughput mutant phenotype, PMID 26412298
- brr2 (SPAC9.03c), U5 snRNP complex subunit Brr2: target of metal-dependent deubiquitinase activity, high-throughput mutant phenotype, PMID 26412298
- rpl2102 (SPAC959.08), 60S ribosomal protein eL21: target of metal-dependent deubiquitinase activity, high-throughput mutant phenotype, PMID 26412298
- SPOM_SPAC9E9.04 (SPAC9E9.04), bcap family protein: target of metal-dependent deubiquitinase activity, high-throughput mutant phenotype, PMID 26412298
- ypt2 (SPAC9E9.07c), GTPase Ypt2: target of metal-dependent deubiquitinase activity, high-throughput mutant phenotype, PMID 26412298
- plr1 (SPAC9E9.11), pyridoxal reductase Plr1: target of metal-dependent deubiquitinase activity, high-throughput mutant phenotype, PMID 26412298
- SPOM_SPAC9E9.15 (SPAC9E9.15), protein CIA30: target of metal-dependent deubiquitinase activity, high-throughput mutant phenotype, PMID 26412298
- rpl3001 (SPAC9G1.03c), 60S ribosomal protein eL30: target of metal-dependent deubiquitinase activity, high-throughput mutant phenotype, PMID 26412298
- aip1 (SPAC9G1.05), actin cortical patch component Aip1: target of metal-dependent deubiquitinase activity, high-throughput mutant phenotype, PMID 26412298
- tps3 (SPACUNK4.16c), alpha,alpha-trehalose-phosphate synthase: target of metal-dependent deubiquitinase activity, high-throughput mutant phenotype, PMID 26412298
- rib1 (SPAP27G11.09c), GTP cyclohydrolase: target of metal-dependent deubiquitinase activity, high-throughput mutant phenotype, PMID 26412298
- lys1 (SPAP7G5.04c), aminoadipate-semialdehyde dehydrogenase: target of metal-dependent deubiquitinase activity, high-throughput mutant phenotype, PMID 26412298
- SPOM_SPAPB17E12.14C (SPAPB17E12.14c), 6-phosphofructo-2-kinase: target of metal-dependent deubiquitinase activity, high-throughput mutant phenotype, PMID 26412298
- alo1 (SPAPB1A10.12c), D-arabinono-1,4-lactone oxidase: target of metal-dependent deubiquitinase activity, high-throughput mutant phenotype, PMID 26412298
- SPOM_SPAPB1E7.08C (SPAPB1E7.08c), transporter: target of metal-dependent deubiquitinase activity, high-throughput mutant phenotype, PMID 26412298
- ogm2 (SPAPB1E7.09), protein O-mannosyltransferase Ogm2: target of metal-dependent deubiquitinase activity, high-throughput mutant phenotype, PMID 26412298
- SPOM_SPAPB24D3.08C (SPAPB24D3.08c), NADP-dependent oxidoreductase: target of metal-dependent deubiquitinase activity, high-throughput mutant phenotype, PMID 26412298
- pmc1 (SPAPB2B4.04c), P2 type calcium transporting P-type ATPase Pmc1: target of metal-dependent deubiquitinase activity, high-throughput mutant phenotype, PMID 26412298
- SPOM_SPAPB2B4.07 (SPAPB2B4.07), ubiquitin UBTD1 family protein: target of metal-dependent deubiquitinase activity, high-throughput mutant phenotype, PMID 26412298
- rpn502 (SPAPB8E5.02c), 19S proteasome regulatory subunit Rpn502: target of metal-dependent deubiquitinase activity, high-throughput mutant phenotype, PMID 26412298
- SPOM_SPBC106.03 (SPBC106.03), steroid dehydrogenase: target of metal-dependent deubiquitinase activity, high-throughput mutant phenotype, PMID 26412298
- ubc4 (SPBC119.02), ubiquitin-conjugating enzyme Ubc4: target of metal-dependent deubiquitinase activity, high-throughput mutant phenotype, PMID 26412298
- cmt1 (SPBC119.03), catechol O-methyltransferase 1: target of metal-dependent deubiquitinase activity, high-throughput mutant phenotype, PMID 26412298
- dug1 (SPBC1198.08), dipeptidase Dug1: target of metal-dependent deubiquitinase activity, high-throughput mutant phenotype, PMID 26412298
- ivn1 (SPBC11B10.07c), aminophospholipid translocase regulatory protein Ivn1: target of metal-dependent deubiquitinase activity, high-throughput mutant phenotype, PMID 26412298
- imp2 (SPBC11C11.02), F-BAR domain protein Imp2: target of metal-dependent deubiquitinase activity, high-throughput mutant phenotype, PMID 26412298
- rpl502 (SPBC11C11.09c), 60S ribosomal protein L5: target of metal-dependent deubiquitinase activity, high-throughput mutant phenotype, PMID 26412298
- spi1 (SPBC1289.03c), Ran GTPase Spi1: target of metal-dependent deubiquitinase activity, high-throughput mutant phenotype, PMID 26412298
- pob1 (SPBC1289.04c), Boi family protein: target of metal-dependent deubiquitinase activity, high-throughput mutant phenotype, PMID 26412298
- vma10 (SPBC1289.05c), V-type ATPase V1 domain subunit G: target of metal-dependent deubiquitinase activity, high-throughput mutant phenotype, PMID 26412298
- SPOM_SPBC12C2.04 (SPBC12C2.04), NAD-binding dehydrogenase family protein: target of metal-dependent deubiquitinase activity, high-throughput mutant phenotype, PMID 26412298
- dnm1 (SPBC12C2.08), dynamin-related GTPase Dnm1: target of metal-dependent deubiquitinase activity, high-throughput mutant phenotype, PMID 26412298
- gfa1 (SPBC12C2.11), glutamine-fructose-6-phosphate transaminase: target of metal-dependent deubiquitinase activity, high-throughput mutant phenotype, PMID 26412298
- glo1 (SPBC12C2.12c), glyoxalase I glo1: target of metal-dependent deubiquitinase activity, high-throughput mutant phenotype, PMID 26412298
- ptr2 (SPBC13A2.04c), PTR family peptide transporter: target of metal-dependent deubiquitinase activity, high-throughput mutant phenotype, PMID 26412298
- myo1 (SPBC146.13c), myosin I myo1: target of metal-dependent deubiquitinase activity, high-throughput mutant phenotype, PMID 26412298
- fma2 (SPBC14C8.03), methionine aminopeptidase Fma2: target of metal-dependent deubiquitinase activity, high-throughput mutant phenotype, PMID 26412298
- sam1 (SPBC14F5.05c), S-adenosylmethionine synthetase: target of metal-dependent deubiquitinase activity, high-throughput mutant phenotype, PMID 26412298
- rli1 (SPBC14F5.06), Fe-sulfur ATPase Rli1: target of metal-dependent deubiquitinase activity, high-throughput mutant phenotype, PMID 26412298
- trp1 (SPBC1539.09c), anthranilate synthase component II: target of metal-dependent deubiquitinase activity, high-throughput mutant phenotype, PMID 26412298

Protein: ubp4
Regulator gene: SPBC18H10.08c, ubiquitin hydrolase Ubp4
